MNXR130993: beta-glucosidase

Reaction: beta-D-galactose (MNXM112) + 4-methylumbelliferone (MNXM3866) = 4-methylumbelliferyl beta-D-galactoside (MNXM164312) + H2O (WATER)
Mass and charge balanced.
EC numbers: 3.2.1.21 (beta-glucosidase); 3.2.1.23 (beta-galactosidase); 3.2.1.45 (glucosylceramidase)

The same reaction in each source database:
- SABIO-RK 12000: H2O + 4-Methylumbelliferyl-beta-D-galactoside = beta-D-Galactose + 4-Methylumbelliferone
